# MS31
Type: synthetic organic

Targets:
- spindlin 1 [SPIN1] (inhibitor, binding; pKd 7.0; human)
- spindlin 1 [SPIN1] (inhibitor, inhibition; pIC50 7.1; human; PMID 31260300)